Pathway: L-methionine biosynthesis via de novo pathway
Organism: Escherichia coli O8 (strain IAI1)

Class: Amino-acid biosynthesis

Sub-pathway: L-methionine from L-homocysteine (MetE route)
Step 1 of 1: 5-methyltetrahydropteroyltriglutamate--homocysteine methyltransferase, gene metE (ECIAI1_4024), UniProt B7M634, EC 2.1.1.14
  5-methyltetrahydropteroyltri-L-glutamate + L-homocysteine = tetrahydropteroyltri-L-glutamate + L-methionine [RHEA:21196]
  Cofactors: Zn(2+)
  Evidence for the pathway: by sequence model

Sub-pathway: O-succinyl-L-homoserine from L-homoserine
Step 1 of 1: Homoserine O-succinyltransferase, gene metAS (ECIAI1_4233), UniProt B7M7R7, EC 2.3.1.46
  L-homoserine + succinyl-CoA = O-succinyl-L-homoserine + CoA [RHEA:22008]
  Location: Cytoplasm
  Evidence for the pathway: by sequence model
